Caption: Connectivity diagram of key components in the EGFR signaling pathway. Each gate represents a series of reactions resulting in the production of the substance connected to the curved side. The substances connected to the flat side of a gate are the inputs. The initial inputs are set by the state of EGF species (internal and external). The connections show all paths between key components in the EGFR signaling pathway. Red connections indicate inhibition and all others activation. A connection is colored black or green if inactivation of the input disables activation of the output. Disconnection of one of the substances in orange or red does not affect activity of the output. The diagram clearly shows which paths carry signal that do not affect the overall activation of the component (red and orange wires), and which paths carry signals that are necessary to activate the component (green and black wires).
Paper: Computational modeling of the EGFR network elucidates control mechanisms regulating signal dynamics. Dennis YQ Wang, et al. BMC Syst Biol. 2009;3:118-118. PMC2807436, Figure 6
Pathway figure: Connectivity diagram of key components in the EGFR signaling pathway
